A lipid-related gene of Rattus norvegicus (LIPID MAPS Proteome Database).

GO function: glycolipid binding (IEA); glycolipid transporter activity (IEA)
GO component: cytoplasm (IEA)
Domains: Glycolipid transfer protein domain

Together, these records describe Gltpd2, glycolipid transfer protein domain containing 2 (Rattus norvegicus).